phosphatidylcholine 12-monooxygenase
EC 1.14.18.4
Class: Oxidoreductases > Acting on paired donors, with incorporation or reduction of molecular oxygen > With another compound as one donor, and incorporation of one atom of oxygen into the other donor
Systematic name: 1-acyl-2-oleoyl-sn-glycero-3-phosphocholine,ferrocytochrome-b5:oxygen oxidoreductase (12-hydroxylating)
Also called: ricinoleic acid synthase; oleate Delta12-hydroxylase; oleate Delta12-monooxygenase

[Reaction]
a 1-acyl-2-oleoyl-sn-glycero-3-phosphocholine + 2 ferrocytochrome b5 + O2 + 2 H+ = a 1-acyl-2-[(12R)-12-hydroxyoleoyl]-sn-glycero-3-phosphocholine + 2 ferricytochrome b5 + H2O

[Reactions in KEGG]
1-Acyl-2-oleoyl-sn-glycero-3-phosphocholine + 2 Ferrocytochrome b5 + Oxygen + 2 H+ <=> 1-Acyl-2-[(12R)-12-hydroxyoleoyl]-sn-glycero-3-phosphocholine + 2 Ferricytochrome b5 + H2O (R11002)

[Substrates]
1-acyl-2-oleoyl-sn-glycero-3-phosphocholine; ferrocytochrome b5; O2; H+

[Products]
1-acyl-2-[(12R)-12-hydroxyoleoyl]-sn-glycero-3-phosphocholine; ferricytochrome b5; H2O

[Comment]
The enzyme, characterized from the plant Ricinus communis (castor bean), is involved in production of the 12-hydroxylated fatty acid ricinoleate. The enzyme, which shares sequence similarity with fatty-acyl desaturases, requires a cytochrome b5 as the electron donor.

[Orthologs]
phosphatidylcholine 12-monooxygenase (FAH12, K21704)

[History]
EC 1.14.18.4 created 1984 as EC 1.14.13.26, transferred 2015 to EC 1.14.18.4

[References]
Galliard T and Stumpf PK. Fat metabolism in higher plants. 30. Enzymatic synthesis of ricinoleic acid by a microsomal preparation from developing Ricinus communis seeds. J Biol Chem 241:5806-12 (1966) PMID:4289003
Moreau RA and Stumpf PK. Recent Studies of the Enzymic Synthesis of Ricinoleic Acid by Developing Castor Beans. Plant Physiol 67:672-676 (1981) PMID:16661734
Smith MA et al. Evidence for cytochrome b5 as an electron donor in ricinoleic acid biosynthesis in microsomal preparations from developing castor bean (Ricinus communis L.). Biochem J 287 ( Pt 1):141-4 (1992) PMID:1417766
Lin JT et al. Characterization of oleoyl-12-hydroxylase in castor microsomes using the putative substrate, 1-acyl-2-oleoyl-sn-glycero-3-phosphocholine. Lipids 31:571-7 (1996) PMID:8784737
Broun P and Somerville C. Accumulation of ricinoleic, lesquerolic, and densipolic acids in seeds of transgenic Arabidopsis plants that express a fatty acyl hydroxylase cDNA from castor bean. Plant Physiol 113:933-42 (1997) PMID:9085577
